One subsystem of  (BioModels MODEL2408040001), a genome-scale metabolic model of an unnamed organism: 24 reactions and 33 genes.

1. 2-Oxoadipate:lipoamde 2-oxidoreductase(decarboxylating and acceptor-succinylating), EC 1.2.4.2
   CoA + NAD+ + 2-Oxoadipate -> NADH + CO2 + Glutaryl-CoA  (cytoplasm)
   Genes: SCO5281 and (SCO2181 or SCO7123) and (SCO0884 or SCO2180 or SCO4919)

2. glutaryl-CoA dehydrogenase (citosol), EC 1.3.99.7
   H+ + FAD + Glutaryl-CoA -> CO2 + FADH2 + Crotonoyl-CoA  (cytoplasm)
   Genes: SCO1750

3. 3-hydroxyacyl-CoA dehydratase (3-hydroxybutanoyl-CoA), EC 4.2.1.17
   (S)-3-Hydroxybutanoyl-CoA <-> H2O + Crotonoyl-CoA  (cytoplasm)
   Genes: SCO6732 or SCO4384

4. L-2-amino-3-oxobutanoate decarboxylation (spontaneous), EC 1.1.1.381
   H+ + L-2-Amino-3-oxobutanoate -> CO2 + Aminoacetone  (cytoplasm)
   Genes: none (spontaneous)

5. aspartate kinase, EC 2.7.2.4
   L-Aspartate + ATP <-> ADP + 4-Phospho-L-aspartate  (cytoplasm)
   Genes: SCO3615

6. aspartate-semialdehyde dehydrogenase, EC 1.2.1.11
   NADP+ + Phosphate + L-Aspartate 4-semialdehyde <-> NADPH + H+ + 4-Phospho-L-aspartate  (cytoplasm)
   Genes: SCO2640 or SCO3614

7. homoserine dehydrogenase (NADPH), EC 1.1.1.3
   NADP+ + L-Homoserine <-> NADPH + H+ + L-Aspartate 4-semialdehyde  (cytoplasm)
   Genes: SCO0420 or SCO5354

8. dihydrodipicolinate synthase, EC 4.2.1.52
   Pyruvate + L-Aspartate 4-semialdehyde -> H+ + 2 H2O + 2,3-Dihydrodipicolinate  (cytoplasm)
   Genes: SCO1889 or SCO1912 or SCO5744 or SCO6292

9. dihydrodipicolinate reductase (NADPH), EC 1.3.1.26
   NADPH + H+ + 2,3-Dihydrodipicolinate -> NADP+ + 2,3,4,5-Tetrahydrodipicolinate  (cytoplasm)
   Genes: SCO5739

10. tetrahydrodipicolinate succinylase, EC 2.3.1.117
   H2O + Succinyl-CoA + 2,3,4,5-Tetrahydrodipicolinate -> CoA + N-Succinyl-2-L-amino-6-oxoheptanedioate  (cytoplasm)
   Genes: SCO1916

11. succinyldiaminopimelate transaminase, EC 2.6.1.17
   2-Oxoglutarate + N-Succinyl-LL-2,6-diaminoheptanedioate <-> L-Glutamate + N-Succinyl-2-L-amino-6-oxoheptanedioate  (cytoplasm)
   Genes: SCO1577

12. 5-aminopentanoate:2-oxoglutarate aminotransferase, EC 2.6.1.48
   2-Oxoglutarate + 5-Aminopentanoate <-> L-Glutamate + 5-Oxopentanoate  (cytoplasm)

13. glutarate-semialdehyde:NAD+ oxidoreductase, EC 1.2.1.20
   H2O + NAD+ + 5-Oxopentanoate <-> 2 H+ + NADH + Glutarate  (cytoplasm)

14. glutaryl-CoA synthetase, EC 6.2.1.6
   CoA + ATP + Glutarate -> ADP + Phosphate + Glutaryl-CoA  (cytoplasm)

15. homoserine kinase, EC 2.7.1.39
   ATP + L-Homoserine -> H+ + ADP + O-Phospho-L-homoserine  (cytoplasm)
   Genes: SCO5356

16. threonine synthase, EC 4.2.3.1
   H2O + O-Phospho-L-homoserine -> Phosphate + L-Threonine  (cytoplasm)
   Genes: SCO4293 or SCO5355

17. Threonine aldolase, EC 4.1.2.5
   L-Threonine -> Acetaldehyde + Glycine  (cytoplasm)
   Genes: SCO1087 or SCO4837 or SCO5470 or SCO5364

18. succinyl-diaminopimelate desuccinylase, EC 3.5.1.18
   H2O + N-Succinyl-LL-2,6-diaminoheptanedioate -> Succinate + LL-2,6-Diaminoheptanedioate  (cytoplasm)
   Genes: SCO5139

19. diaminopimelate epimerase, EC 5.1.1.7
   LL-2,6-Diaminoheptanedioate <-> meso-2,6-Diaminoheptanedioate  (cytoplasm)
   Genes: SCO5793

20. diaminopimelate decarboxylase, EC 4.1.1.20
   H+ + meso-2,6-Diaminoheptanedioate -> CO2 + L-Lysine  (cytoplasm)
   Genes: SCO5353 or SCO6438

21. lysine decarboxylase, EC 4.1.1.18
   H+ + L-Lysine -> CO2 + 1,5-Diaminopentane  (cytoplasm)
   Genes: SCO7311

22. Cadaverine aminotranferase
   2-Oxoglutarate + 1,5-Diaminopentane -> H+ + H2O + L-Glutamate + Piperideine  (cytoplasm)

23. Piperideine dehydrogenase, EC 1.5.1
   2 H2O + NAD+ + Piperideine -> H+ + NADH + 5-Aminopentanoate  (cytoplasm)

24. L-allo-Threonine Aldolase, EC 4.1.2.5
   L-Allo-threonine -> Acetaldehyde + Glycine  (cytoplasm)
   Genes: SCO1087 or SCO4837 or SCO5470 or SCO5364

Subsystem: Threonine and Lysine Metabolism